Ortholog: universal stress protein F
KEGG ortholog K14061
Symbol: uspF

Genes in model organisms:
- Escherichia coli K-12 MG1655: uspF
